A KEGG ortholog group

Reactions catalysed
  L-Tryptophan + Oxygen <=> L-Formylkynurenine (R00678)
  5-Hydroxy-L-tryptophan + Oxygen <=> 5-Hydroxy-N-formylkynurenine (R02702)
  Serotonin + Oxygen <=> Formyl-5-hydroxykynurenamine (R02909)
  Melatonin + Oxygen <=> Formyl-N-acetyl-5-methoxykynurenamine (R03628)

Pathways
  Tryptophan metabolism (map00380)
  Metabolic pathways (map01100)
  Biosynthesis of cofactors (map01240)
  African trypanosomiasis (map05143)

Modules
  Tryptophan metabolism, tryptophan => kynurenine => 2-aminomuconate (M00038)
  NAD biosynthesis, tryptophan => quinolinate => NAD (M00912)

Functional classification
  Enzymes > 1. Oxidoreductases > 1.13  Acting on single donors with incorporation of molecular oxygen (oxygenases) > 1.13.11  With incorporation of two atoms of oxygen > 1.13.11.52  this ortholog

This ortholog is indoleamine 2,3-dioxygenase.
KEGG ortholog K00463
Symbol: IDO, INDO
EC: 1.13.11.52

Genes in model organisms
  Homo sapiens (human): IDO2, IDO1
  Mus musculus (house mouse): Ido1, Ido2
  Saccharomyces cerevisiae (budding yeast): BNA2
  Rattus norvegicus (rat): Ido1, Ido2
  Danio rerio (zebrafish): ido1

Cross-references
  GO: 0004426

References
  Takikawa O et al. Tryptophan degradation in mice initiated by indoleamine 2,3-dioxygenase. J Biol Chem 261:3648-53 (1986) PMID:2419335
  Dang Y et al. Comparative effects of oxygen on indoleamine 2,3-dioxygenase and tryptophan 2,3-dioxygenase of the kynurenine pathway. Free Radic Biol Med 28:615-24 (2000) doi:10.1016/S0891-5849(99)00272-5
  Metz R et al. Novel tryptophan catabolic enzyme IDO2 is the preferred biochemical target of the antitumor indoleamine 2,3-dioxygenase inhibitory compound D-1-methyl-tryptophan. Cancer Res 67:7082-7 (2007) doi:10.1158/0008-5472.CAN-07-1872
